Data on one enzyme class from the literature (BRENDA) (part 1 of 2)
Reaction: autocatalytically cleaves itself from the polyprotein of the foot-and-mouth disease virus by hydrolysis of a Lys-/-Gly bond, but then cleaves host cell initiation factor eIF-4G at bonds -Gly-/-Arg- and -Lys-/-Arg-

Kirchweger, R.; Ziegler, E.; Lamphear, B.J.; Waters, D.; Liebig, H.D.; Sommergruber, W.; Sobrino, F.; Hohenadl, C.; Blaas, D.; Rhoads, R.E.; Skern, T. Foot-and-mouth disease virus leader proteinase: purification of the Lb form and determination of its cleavage site on eIF-4gamma (1994), J. Virol., 68, 5677-5684.
Organisms: Foot-and-mouth disease virus
Natural substrates and products: foot-and-mouth disease leader protein + H2O -> ? (similar to other papain-like proteinases the enzyme possesses the catalytic cysteine and histidine residues, however the catalytic asparagine has been replaced by an aspartate. The interaction between the histidine and aspartate is exposed to solvent, as the tryptophan residues are missing. The cleavage site is between its own C-terminus and the N-terminus of VP4); translation initiation factor eIF4G + H2O -> ? (product: characterization of cleavage products, primary cleavage of rabbit reticulocyte eIF-4-gamma occurs between Gly479-Arg480, complete proteolysis after 12 h)
Molecular weight: 20000 Da (gel filtration)

Piccone, M.E.; Zellner, M.; Kumosinski, T.F.; Mason, P.W.; Grubman, M.J. Identification of the active-site residues of the L proteinase of foot-and-mouth disease virus (1995), J. Virol., 69, 4950-4956.
Organisms: Foot-and-mouth disease virus
Natural substrates and products: foot-and-mouth disease leader protein + H2O -> ? (cis and trans cleavage activity at the L/P1 junction); translation initiation factor eIF4G + H2O -> ? (i.e. p220)
Inhibitors (-): trans-epoxysuccinyl-L-leucylamido-(4-guanidino)butane (i.e. E-64)
Variants: C23A (no activity); C23S (no activity); D136N (reduced activity); E48Q (active mutant); H110L (active mutant, nearly as active as wild-type); H120L (no activity); H81L (active mutant)

Guarne, A.; Hampoelz, B.; Glaser, W.; Carpena, X.; Torma, J.; Fita, I.; Skern, T. Structural and biochemical features distinguish the foot-and-mouth disease virus leader proteinase from other papain-like enzymes (2000), J. Mol. Biol., 302, 1227-1240.
Organisms: Foot-and-mouth disease virus
Natural substrates and products: foot-and-mouth disease leader protein + H2O -> ? (similar to other papain-like proteinases the enzyme possesses the catalytic cysteine and histidine residues, however the catalytic asparagine has been replaced by an aspartate. The interaction between the histidine and aspartate is exposed to solvent, as the tryptophan residues are missing. The cleavage site is between its own C-terminus and the N-terminus of VP4); translation initiation factor eIF4G + H2O -> ?
Substrates and products: no hydrolysis of Phe-Arg-4-methylcoumarin 7-amide, Val-Lue-Lys-4-methylcoumarin 7-amide, classical papain substrates, or Ser-Phe-Ala-Asn-Leu-Gly-4-methylcoumarin 7-amide, corresponding to the N-terminal portion of the eIF4G cleavage site; Val-Gln-Arg-Lys-Leu-Lys-4-methylcoumarin 7-amide + H2O -> Val-Gln-Arg-Lys-Leu-Lys + 7-amino-4-methylcoumarin (the substrate corresponds to the six C-terminal amino acids of the leader protein)
Inhibitors (-): sensitive to high ionic strength, 50% inactivation by 20 mM NaCl or 10 mM CaCl2
KM: 0.0227 mM for Val-Gln-Arg-Lys-Leu-Lys-4-methylcoumarin 7-amide
pH optimum: 8 (substrate Val-Gln-Arg-Lys-Leu-Lys-4-methylcoumarin 7-amide)
pH range: 7.2-9.8 (less than 50% of maximal activity above and below, substrate Val-Gln-Arg-Lys-Leu-Lys-4-methylcoumarin 7-amide)
Crystal structure: crystal structures of LbproC51A, LbproC51A/C133S, sLbproC51A/C133S

Glaser, W.; Skern, T. Extremely efficient cleavage of eIF4G by picornaviral proteinases L and 2A in vitro (2000), FEBS Lett., 480, 151-155.
Organisms: Foot-and-mouth disease virus
Natural substrates and products: translation initiation factor eIF4G + H2O -> ? (very rapid reaction)

Guarne, A.; Tormo, J.; Kirchweger, R.; Pfistermueller, D.; Fita, I.; Skern, T. Structure of the foot-and-mouth disease virus leader protease: a papain-like fold adapted for self-processing and eIF4G recognition (1998), EMBO J., 17, 7469-7479.
Organisms: Foot-and-mouth disease virus
Natural substrates and products: translation initiation factor eIF4G + H2O -> ?

Piccone, M.E.; Sira, S.; Zellner, M.; Grubman, M.J. Expression in Escherichia coli and purification of biologically active L proteinase of foot-and-mouth disease virus (1995), Virus Res., 35, 263-275.
Organisms: Foot-and-mouth disease virus
Natural substrates and products: foot-and-mouth disease leader protein + H2O -> ?; translation initiation factor eIF4G + H2O -> ?
Inhibitors (-): trans-epoxysuccinyl-L-leucylamido-(4-guanidino)butane
Storage: -70°C, phosphate buffer, 1 mM DTT, 50% glycerol

Skern, T.; Fita, I.; Guarne, A. A structural model of picornavirus leader proteinases based on papain and bleomycin hydrolase (1998), J. Gen. Virol., 79, 301-307.
Organisms: Foot-and-mouth disease virus
Molecular weight: 20000 Da (structure prediction)

Ziegler, E.; Borman, A.M.; Kirchweger, R.; Skern, T.; Kean, K.M. Foot-and-mouth disease virus Lb proteinase can stimulate rhinovirus and enterovirus IRES-driven translation and cleave several proteins of cellular and viral origin (1995), J. Virol., 69, 3465-3474.
Organisms: Foot-and-mouth disease virus
Substrates and products: human cyclin A + H2O -> ?; mengovirus polypeptide + H2O -> ?; poliovirus replicase-related polypeptide + H2O -> ?

Kuehnel, E.; Cencic, R.; Foeger, N.; Skern, T. Foot-and-mouth disease virus leader proteinase: specificity at the P2 and P3 positions and comparison with other papain-like enzymes (2004), Biochemistry, 43, 11482-11490.
Organisms: Foot-and-mouth disease virus, Foot-and-mouth disease virus FMDV
Natural substrates and products: eukaryotic initiation factor eIF4GI + H2O -> ? (eukaryotic host cell protein substrate, recognition/cleavage site is ANLG*RTTL) [Foot-and-mouth disease virus, Foot-and-mouth disease virus FMDV]; eukaryotic initiation factor eIF4GII + H2O -> ? (eukaryotic host cell protein substrate, recognition/cleavage site is LNVG*SRRS, but not ADFG*RQTP) [Foot-and-mouth disease virus, Foot-and-mouth disease virus FMDV]
Substrates and products: the enzyme is synthesized as part of a large polyprotein LbproVP4VP, from which it releases itself by highly efficient self-processing between its C- and N-terminus of the subsequent protein VP4, recognition of the sequence QRKLK*GAGQ, specificity at the P2, Leu, and P3 positions, including S3 subsite preferring Lys or Asn, and comparison with other papain-like enzymes, no activity when Pro is at P2 position and with type I collagen, overview, residues P99, P100, L143, A149, and L178 determine the specificity of the S2 binding pocket [Foot-and-mouth disease virus, Foot-and-mouth disease virus FMDV]
Specific activity: self-processing activity of the enzyme on wild-type and mutant polyproteins, overview [Foot-and-mouth disease virus]
Post-translational modification: proteolytic modification (the enzyme is synthesized as part of a large polyprotein LbproVP4VP2, from which it releases itself by highly efficient self-processing between its C- and N-terminus of the subsequent protein VP4, recognition of the sequence QRKLK*GAGQ, Asp at P3 and Phe at P2 severely compromise the self-processing) [Foot-and-mouth disease virus]
Variants: mutation of the viral polyprotein self-processing cleavage site QRKLK*GAGQ, replacement by several variants of the two protein substrate elIF4G cleavage sites ANLG*RTTL and LNVG*SRRS, overview [Foot-and-mouth disease virus]
pH optimum: 8 (assay at) [Foot-and-mouth disease virus]
Temperature optimum: 30 °C (assay at) [Foot-and-mouth disease virus]
Cloning: expression of wild-type and mutant enzymes by in vitro transcription and translation using rabbit reticulocyte lysate [Foot-and-mouth disease virus]

Foeger, N.; Kuehnel, E.; Cencic, R.; Skern, T. The binding of foot-and-mouth disease virus leader proteinase to eIF4GI involves conserved ionic interactions (2005), FEBS J., 272, 2602-2611.
Organisms: Foot-and-mouth disease virus, Foot-and-mouth disease virus FMDV
Natural substrates and products: eukaryotic initiation factor eIF4GI + H2O -> ? (eukaryotic host cell protein substrate, cleavage prevents the synthesis of host cellular protein from capped cellular mRNAs, while the viral RNA is tsill translated initiating from an internal ribosome entry site) [Foot-and-mouth disease virus, Foot-and-mouth disease virus FMDV]; eukaryotic initiation factor eIF4GII + H2O -> ? (eukaryotic host cell protein substrate, cleavage prevents the synthesis of host cellular protein from capped cellular mRNAs, while the viral RNA is tsill translated initiating from an internal ribosome entry site) [Foot-and-mouth disease virus, Foot-and-mouth disease virus FMDV]
Substrates and products: eukaryotic initiation factor eIF4GI + H2O -> ? (eukaryotic host cell protein substrate, cleavage between residues G674 and R675, the enzyme binds to substrate residues 640-669 and interacts with C133 and residues 183-195, interaction analysis of enzyme with recombinant peptide fragments, reduced binding with mutated peptides K643A, K646A, and R650A overview) [Foot-and-mouth disease virus, Foot-and-mouth disease virus FMDV]; eukaryotic initiation factor eIF4GII + H2O -> ? (eukaryotic host cell protein substrate) [Foot-and-mouth disease virus, Foot-and-mouth disease virus FMDV]; substrate recognition and cleavage site specificity, overview [Foot-and-mouth disease virus, Foot-and-mouth disease virus FMDV]
Cloning: expression of GST-tagged enzyme in Escherichia coli strain JM101 [Foot-and-mouth disease virus]
Purification: recombinant GST-tagged enzyme from Escherichia coli strain JM101 by glutathione affinity chromatography [Foot-and-mouth disease virus]

Strong, R.; Belsham, G.J. Sequential modification of translation initiation factor eIF4GI by two different foot-and-mouth disease virus proteases within infected baby hamster kidney cells: Identification of the 3Cpro cleavage site (2004), J. Gen. Virol., 85, 3817.
Organisms: Foot-and-mouth disease virus
Natural substrates and products: eukaryotic translation initiation factor eIF4GI + H2O -> ? (eukaryotic host cell protein substrate, cleavage causes the rapid inhibition of cellular cap-dependent protien synthesis)
Substrates and products: eukaryotic translation initiation factor eIF4GI + H2O -> ? (eukaryotic host cell protein substrate, activity of 3Cpro and Lpro with wild-type and mutant substrate, overview, the highly specific 3Cpro cleavage site is located at the small 40-amino-acid region of the protein); elIF4GI cleavage site mapping

de Los Santos, T.; de Avila Botton, S.; Weiblen, R.; Grubman, M.J. The leader proteinase of foot-and-mouth disease virus inhibits the induction of beta interferon mRNA and blocks the host innate immune response (2006), J. Virol., 80, 1906-1914.
Organisms: Foot-and-mouth disease virus, Foot-and-mouth disease virus FMDV
Natural substrates and products: eukaryotic translation initiation factor eIF4GI + H2O -> ? (eukaryotic host cell protein substrate, cleavage causes the rapid inhibition of cellular cap-dependent protein synthesis) [Foot-and-mouth disease virus, Foot-and-mouth disease virus FMDV]; the enzyme inhibits the immediate-early induction of beta interferon mRNA and blocks the host innate immune response by inhibition of IFN-induction of double-stranded RNA-dependent protein kinase R, 2',5'-oligoadenylate synthase, and Mx1 mRNAs in host porcine cells [Foot-and-mouth disease virus, Foot-and-mouth disease virus FMDV]
Substrates and products: eukaryotic translation initiation factor eIF4GI + H2O -> ? (eukaryotic host cell protein substrate) [Foot-and-mouth disease virus, Foot-and-mouth disease virus FMDV]
Variants: a mutant virus A12-LLV2 lacking the leader proteinase is attenuated in cell culture and susceptible animals due to the inability of the mutant virus to block the expression of type I interferon alpha/beta, the blockade results in the IFN-induced inhibition of FMDV replication, overview [Foot-and-mouth disease virus]

Cencic, R.; Mayer, C.; Juliano, M.A.; Juliano, L.; Konrat, R.; Kontaxis, G.; Skern, T. Investigating the substrate specificity and oligomerisation of the leader protease of foot and mouth disease virus using NMR (2007), J. Mol. Biol., 373, 1071-1087.
Organisms: Foot-and-mouth disease virus
Subunits: dimer (dimer in solution, determined by NMR-spectroscopy. Dimer can not be dissociated by increasing the ionic strength or by dilution)
Cloning: expressed in Escherichia coli BL-21

de Los Santos, T.; Diaz-San Segundo, F.; Grubman, M.J. Degradation of nuclear factor kappa B during foot-and-mouth disease virus infection (2007), J. Virol., 81, 12803-12815.
Organisms: Foot-and-mouth disease virus
Localisation: nucleus (Lpro is localized to the nucleus of infected cells, and there is a correlation between the translocation of Lpro and the decrease in the amount of nuclear p65/RelA, a subunit of NF-kappa B)
Variants: Lpro regulates the activity of nuclear factor kappa B. Analysis of NF-kappa B-dependent reporter gene expression in BHK-21 cells (baby hamster kidney cells strain 21), demonstrate that infection with wild-type virus has an inhibitory effect compared to infection with a genetically engineered mutant (A12-LLV2) lacking the leader coding region

Mayer, C.; Neubauer, D.; Nchinda, A.T.; Cencic, R.; Trompf, K.; Skern, T. Residue L143 of the foot-and-mouth disease virus leader proteinase is a determinant of cleavage specificity (2008), J. Virol., 82, 4656-4659.
Organisms: Foot-and-mouth disease virus
Variants: L143A (self-processes efficiently at the L(pro)/VP4 cleavage site containing P2 phenylalanine, self-processing at the eIF4GII sequence Asp-Phe-Gly-Arg-Gln-Thr is improved but shows more-extensive aberrant processing); L143M (does not self-process efficiently at the L(pro)/VP4 cleavage site containing P2 phenylalanine); leader proteinase self-processes inefficiently at the L(pro)/VP4 cleavage site Lys-Leu-Lys-Gly-Ala-Gly when the leucine at position P2 is replaced by phenylalanine: Molecular modeling and energy minimization identifies the L(pro) residue L143 as being responsible for this discrimination

Zunszain, P.A.; Knox, S.R.; Sweeney, T.R.; Yang, J.; Roque-Rosell, N.; Belsham, G.J.; Leatherbarrow, R.J.; Curry, S. Insights into cleavage specificity from the crystal structure of foot-and-mouth disease virus 3C protease complexed with a peptide substrate (2010), J. Mol. Biol., 395, 375-389.
Organisms: Foot-and-mouth disease virus
Substrates and products: the enzyme typically recognise the alternating positions of the side chains along the polypeptide sequence that are characteristic of an extended backbone conformation, and this serves to place the scissile bond in the correct orientation at the active site. Significant conformational adaptation by the enzyme is important for substrate recognition
Function: evolution (significant conformational adaptation by the enzyme is important for substrate recognition, specificity differences between 3Cpro from different picornaviruses, overview); physiological function (the viral RNA genome is translated in the cytoplasm of infected cells as a long polyprotein precursor that is cleaved by virally encoded proteases to release functional proteins needed for the synthesis of new virions. In 10 of 13 cases, 3Cpro performs the cleavages by targeting specific sequences within the polyprotein)
Variants: C95K/C142L/C163A (the C-terminally truncated, catalytically inactive mutant has wild-type binding activity but remains soluble at purified protein concentrations in excess of 10 mg/ml); C95K/C142S/C163A (C-terminally truncated, catalytically inactive form of the type A10FMDV 3Cpro)
Subunits: the peptide binding cleft, which contains the active site at its centre, is located at the interface between two beta-barrels. Unusually, picornaviral 3Cpro possess a Cys-His-Asp/Glu catalytic triad at the centre of this cleft, instead of the Ser-His-Asp arrangement of active-site residues
pH optimum: 7.1 (assay at)
Temperature optimum: 37 °C (assay at)
Crystal structure: foot-and-mouth disease virus 3C protease mutant C95K/C142L/C163A complexed with a peptide substrates APAKQLLNFD and APAKELLNFD that spans P5-P5', 1:5.5 molar ratio of enzyme to peptide, 0.05 ml of of 3Cpro solution at 17 mg/ml protein in 100 mM HEPES, pH 7.0, 400 mM NaCl, 1 mM EDTA, 2 mM 2-mercaptoethanol, and 0.01% w/v sodium azide is mixed with 0.007 ml of 30 mM peptide dissolved in the same buffer, yielding a final protein concentration of 14.9 mg/ml, sitting-drop vapour diffusion, room temperature, mixing of 0.001 ml of protein complex solution with 0.003 ml reservoir composed of 40-43% PEG 400, 0.2 M LiSO4 and 0.1 M Tris, pH 8.0 X-ray diffraction structure determination and analysis
Cloning: expression of enzyme mutants in Escherichia coli
Purification: recombinant enzyme mutants from Escherichia coli by gel filtration

Wang, D.; Fang, L.; Luo, R.; Ye, R.; Fang, Y.; Xie, L.; Chen, H.; Xiao, S. Foot-and-mouth disease virus leader proteinase inhibits dsRNA-induced type I interferon transcription by decreasing interferon regulatory factor 3/7 in protein levels (2010), Biochem. Biophys. Res. Commun., 399, 72-78.
Organisms: Foot-and-mouth disease virus
Function: physiological function (the leader proteinase, Lpro, acts as an interferon-beta antagonist and inhibits IFN-alpha1/beta promoter activation, poly(I:C)-induced IFN-alpha1/beta mRNA expression, and dsRNA-induced type I interferon transcription by decreasing interferon regulatory factor 3/7 in protein levels. Lpro significantly reduced the transcription of multiple IRF-responsive genes)
Cloning: PK-15 cells are transfected with a HA-tagged Labpro expression construct, together with a luciferase reporter plasmid with the porcine IFN-alpha1 promoter or the IFN-beta promoter and pRL-TK. At 24 h post-transfection, the cells were further transfected or mock-transfected with poly(I:C) followed by the dual-luciferase assay, quantitative real-time RT-PCR, overview

Nogueira Santos, J.A.; Assis, D.M.; Gouvea, I.E.; Judice, W.A.; Izidoro, M.A.; Juliano, M.A.; Skern, T.; Juliano, L. Foot and mouth disease leader protease (Lb(pro)): Investigation of prime side specificity allows the synthesis of a potent inhibitor (2011), Biochimie, 94, 711-718.
Organisms: Foot-and-mouth disease virus
Natural substrates and products: eukaryotic initiation factor 4G + H2O -> ? (Lbpro cleaves two homologues of the host cell protein. Lbpro possesses specific binding sites at the non-prime side from S1 down to S7); the leader protease, Lbpro, performs the initial cleavage by freeing itself from the growing polypeptide chain. Lbpro is not only one of the smallest papain-like cysteine peptidases but also one of the most specific. It has high prime side specificity at least down to the S' 5 site. It can still however cleave between both K-G and G-R pairs
Substrates and products: Abz-KLKGAGQ-EDDnp + H2O -> Abz-KLK + GAGQ-EDDnp (hydrolysis of FRET peptides)
Inhibitors (-): CA074 (epoxide-based inhibitor of cysteine proteinases, two-step overall irreversible inhibition, with step one being reversible and step two irreversible); E64 (epoxide-based inhibitor of cysteine proteinases, two-step overall irreversible inhibition, with step one being reversible and step two irreversible. Extending E64 by addition of the dipeptide R-P to a compound termed E64-R-P-NH2, which irreversibly inhibits Lbpro with a Ki of 30 nM and k4 of 0.01/min, can serve as the basis for design of specific inhibitors of FMDV replication); E64-R-P-NH2 (extending E64 by addition of the dipeptide R-P to a compound termed E64-R-P-NH2, which irreversibly inhibits Lbpro with a Ki of 30 nM and k4 of 0.01/min, can serve as the basis for design of specific inhibitors of FMDV replication)
Ki: kinetics mechanism of two-step overall irreversible inhibition by cysteinase inhibitors; 0.00003 mM for E64-R-P-NH2 (pH 7.8, 37°C); 0.0034 mM for E64 (pH 7.8, 37°C); 0.0116 mM for CA074 (pH 7.8, 37°C)
Function: physiological function (foot and mouth disease virus expresses its genetic information as a single polyprotein that is translated from the single-stranded RNA genome. The leader protease, Lbpro, performs the initial cleavage by freeing itself from the growing polypeptide chain. Subsequently, Lbpro cleaves the two homologues of the host cell protein eukaryotic initiation factor 4G, eIF4G. Lbpro possesses specific binding sites at the non-prime side from S1 down to S7)
pH optimum: 7.8 (assay at)
Temperature optimum: 37 °C (assay at)
Application: drug development (the enzym eis a target for inhibitor design for inhibition of viral replication)

Piccone, M.E.; Diaz-San Segundo, F.; Kramer, E.; Rodriguez, L.L.; de los Santos, T. Introduction of tag epitopes in the inter-AUG region of foot and mouth disease virus: effect on the L protein (2011), Virus Res., 155, 91-97.
Organisms: Foot-and-mouth disease virus
Source tissue: the L signal is mainly localized to the nuclei of infected cells, while VP1 is detected in the cytoplasm, thereafter the L signal is detected throughout the whole cell. The pattern of L sub-cellular localization of the L mutant viruses is similar to the WT virus, except for a delay in the cytoplasmic L protein signal
Variants: introduction of FLAG- and HA-tag on the small tetracysteine tc motif CCGPCC of cDNA-derived mutant FMDV A24-L1123, the mutant shows a small plaque phenotype similar to the parental A24-L1123 mutant. Expression of the Flag- or tc-tagged Lab protein is abolished or greatly diminished in these viruses. The A24-L1123/Flag virus acquires an extra base in the inter-AUG region that results in new AUG codons in-frame with the second AUG, and produced a larger Lb protein. This N-terminal extension of the Lb protein in mutant A24-L1123/Flag does not affect virus viability or L functions in cell culture
Cloning: expression of FLAG- and HA-tagged FMDV A24-L1123 mutant enzyme in LF-BK cells. T7 RNA transcripts of SpeI-digested pA24-WT, pA24-L1123 and pA24-L tag mutants, as well as transcript of control plasmid pL, are translated in vitro in rabbit reticulocyte lysates. All synthesized L mutant proteins are able to cleave themselves from the precursor L-Vp4-Vp2', the Lbeta band is absent in all L mutant translation reactions. The tn insertion in these mutant L plasmids forces translation initiation in vitro from other than the second AUG codon

Xu, Y.; Li, X.; Li, R.; Li, S.; Ni, H.; Wang, H.; Xu, H.; Zhou, W.; Saris, P.E.; Yang, W.; Qiao, M.; Rao, Z. Structure of the nisin leader peptidase NisP revealing a C-terminal autocleavage activity (2014), Acta Crystallogr. Sect. D, 70, 1499-1505.
Organisms: Lactococcus lactis
Natural substrates and products: the enzyme possesses an auto-cleavage site between residues Arg647 and Ser648; nisin + H2O -> ? (the final step in nisin maturation is the proteolytic cleavage of the first 23 amino-terminal residues by NisP)
Substrates and products: Edans-EGAVSVRSQEIK-Dabcyl + H2O -> ?
Function: metabolism (functions in the last step of nisin maturation as the leader-peptide peptidase)
Variants: H306A (inactive); R647P/S648P (the mutant has full catalytic activity for nisin leader-peptide cleavage, although the C-terminal region of the enzyme is no longer cleaved); S512A (inactive)
Subunits: x * 72900, enzyme with the C-terminus cleaved off, SDS-PAGE; x * 77500, enzyme with the C-terminus intact, SDS-PAGE
Molecular weight: 72900 Da (x * 72900, enzyme with the C-terminus cleaved off, SDS-PAGE); 77500 Da (x * 77500, enzyme with the C-terminus intact, SDS-PAGE)
Crystal structure: hanging drop vapor diffusion method, using 0.1 M HEPES pH 7.5, 24-32% (v/v) 1,4-dioxane
Cloning: expressed in Lactococcus lactis strain LAC71 and in Escherichia coli BL21 (DE3) cells
Purification: Ni-NTA column chromatography, Resource Q column chromatography, and Superdex 75 gel filtration

Dhiman, H.; Dhanjal, J.K.; Sharma, S.; Chacko, S.; Grover, S.; Grover, A. Resisting resistant Mycobacterium tuberculosis naturally: mechanistic insights into the inhibition of the parasites sole signal peptidase Leader peptidase B (2013), Biochem. Biophys. Res. Commun., 433, 552-557.
Organisms: Mycobacterium tuberculosis, Mycobacterium tuberculosis H37Rv
Inhibitors (-): (2S,3R,4R)-2-{[2-(2,3-dihydroxyphenyl)-5,8-dihydroxy-4-oxo-4H-chromen-7-yl]oxy}-4-hydroxy-4-(hydroxymethyl)tetrahydrofuran-3-yl alpha-D-galactopyranoside [Mycobacterium tuberculosis]; 2-(3,4-dihydroxyphenyl)ethyl 4-O-[(2E)-3-(3,4-dihydroxyphenyl)prop-2-enoyl]-6-O-alpha-L-lyxopyranosyl-beta-D-glucopyranoside [Mycobacterium tuberculosis]
Function: malfunction (the inhibition of LepB results in repressing the cleavage of the signal peptide from the preproteins which would lead to arresting the folding of proteins which are essential for the growth and pathogenesis of Mycobacterium tuberculosis into their active mature conformation) [Mycobacterium tuberculosis]

Steinberger, J.; Skern, T. The leader proteinase of foot-and-mouth disease virus: structure-function relationships in a proteolytic virulence factor (2014), Biol. Chem., 395, 1179-1185.
Organisms: Foot-and-mouth disease virus
Natural substrates and products: eukaryotic initiation factor eIF4G + H2O -> ?; nuclear factor-kappaB + H2O -> ?
Function: physiological function (the enzyme inhibits the host innate immune response by the revention of the synthesis of cytokines such as interferons immediately after infection (brought about by specific proteolytic cleavage of the eukaryotic initiation factor 4G) as well as nuclear factor-kappaB cleavage and the deubiquitination of immune signalling molecules)

Steinberger, J.; Kontaxis, G.; Rancan, C.; Skern, T. Comparison of self-processing of foot-and-mouth disease virus leader proteinase and porcine reproductive and respiratory syndrome virus leader proteinase nsp1alpha (2013), Virology, 443, 271-277.
Organisms: Foot-and-mouth disease virus, porcine reproductive and respiratory syndrome virus
Natural substrates and products: eukaryotic initiation factor eIF4G + H2O -> ? [Foot-and-mouth disease virus, porcine reproductive and respiratory syndrome virus]; the enzyme cleaves itself off the nascent viral polyprotein [Foot-and-mouth disease virus]
Inhibitors (-): self-processing inactivates leader proteinase nsp1alpha [porcine reproductive and respiratory syndrome virus]
Variants: C51A (inactive) [Foot-and-mouth disease virus, porcine reproductive and respiratory syndrome virus]; L200F (the mutant is impaired in activity but still allows self-processing) [porcine reproductive and respiratory syndrome virus]; L200F (the mutant is impaired in but still allows self-processing) [Foot-and-mouth disease virus]
Subunits: homodimer (2 * 19100, calculated from amino acid sequence) [Foot-and-mouth disease virus, porcine reproductive and respiratory syndrome virus]; homodimer (2 * 28800, SDS-PAGE) [Foot-and-mouth disease virus, porcine reproductive and respiratory syndrome virus]
Molecular weight: 19100 Da (2 * 19100, calculated from amino acid sequence) [Foot-and-mouth disease virus, porcine reproductive and respiratory syndrome virus]; 28800 Da (2 * 28800, SDS-PAGE) [Foot-and-mouth disease virus, porcine reproductive and respiratory syndrome virus]; 41400 Da (gel filtration) [Foot-and-mouth disease virus, porcine reproductive and respiratory syndrome virus]
Cloning: expressed in Escherichia coli BL21(DE3)pLysS cells [Foot-and-mouth disease virus, porcine reproductive and respiratory syndrome virus]
Purification: ammonium sulfate precipitatio, Mono Q column chromatography, and Superdex 75 gel filtration [porcine reproductive and respiratory syndrome virus]; ammonium sulfate precipitation, Mono Q column chromatography, and Superdex 75 gel filtration [Foot-and-mouth disease virus]

Steinberger, J.; Grishkovskaya, I.; Cencic, R.; Juliano, L.; Juliano, M.A.; Skern, T. Foot-and-mouth disease virus leader proteinase: structural insights into the mechanism of intermolecular cleavage (2014), Virology, 468-470, 397-408.
Organisms: Foot-and-mouth disease virus
Natural substrates and products: eukaryotic initiation factor eIF4G + H2O -> ? (in intermolecular cleavage on polyprotein substrates, isoform Lbpro is unaffected by P1 or P1' substitutions and processes a substrate containing nine eIF4GI cleavage site residues whereas isoform sLbpro fails to cleave the eIF4GI containing substrate and cleaves appreciably more slowly on mutated substrates)
Substrates and products: SFANLGRTTL + H2O -> SFANLG + RTTL (poor substrate for both isoforms Lbpro and sLbpro); VQRKLGAAGQ + H2O -> VQRKLG + AAGQ (isoform sLbpro cleaves this substrate better than isoform Lbpro); VQRKLGRAGQ + H2O -> VQRKLG + RAGQ (isoform sLbpro cleaves this substrate better than isoform Lbpro); VQRKLKGAGQ + H2O -> VQRKLK + GAGQ (isoform sLbpro cleaves this substrate better than isoform Lbpro); VQRKLKRAGQ + H2O -> VQRKLK + RAGQ (isoform sLbpro cleaves this substrate better than isoform Lbpro)
Inhibitors (-): CA074; E64-R-P-NH2
Ki: 0.00003 mM for E64-R-P-NH2 (isoform Lbpro, pH and temperature not specified in the publication); 0.0116 mM for CA074 (isoform Lbpro, pH and temperature not specified in the publication)
Crystal structure: isoform sLbpro in complex with inhibitor E-64-R-P-NH2, hanging drop vapor diffusion method, using 0.1 M sodium acetate pH 4.8, 0.9 M NaH2PO4 and 1.2 M K2HPO4
Cloning: expressed in Escherichia coli BL21(DE3)LysE cells

Enzyme: EC 3.4.22.46: L-peptidase.
Class: Hydrolases > Acting on peptide bonds (peptidases) > Cysteine endopeptidases
Synonyms: 3C protease, 3Cpro, Eukaryotic signal peptidase, Eukaryotic signal proteinase, FMDV 3Cpro, foot-and-mouth disease virus 3C protease, L protein, L proteinase, Lab protein, Lb proC, Lbpro, Leader peptidase, leader peptidase B, Leader peptide hydrolase, leader protease, Leader proteinase, LepB, Lpro, nisin leader peptidase, NisP, nsp1alpha, P1a protein, Peptidase, signal, Prokaryotic leader peptidase, Prokaryotic signal peptidase, Prokaryotic signal proteinase, Propeptidase, Proteinase, eukaryotic signal, Proteinase, signal, Signal peptidase, Signalase, sLbpro
Kuehnel 2004, Protein: FMDV [Foot-and-mouth disease virus, Foot-and-mouth disease virus FMDV]
Kuehnel 2004, Names used: Leader proteinase [Foot-and-mouth disease virus]; Lpro [Foot-and-mouth disease virus]
Foeger 2005, Protein: FMDV [Foot-and-mouth disease virus, Foot-and-mouth disease virus FMDV]
Foeger 2005, Names used: Leader proteinase [Foot-and-mouth disease virus]; Lpro [Foot-and-mouth disease virus]
Strong 2004, Protein: FMDV O1Kaufbeuren B64, from BHK or A293 cells, two enzymes: leader protease and 3C protease
Strong 2004, Names used: 3C protease; 3Cpro; leader protease; Lpro
de Los Santos 2006, Protein: FMDV [Foot-and-mouth disease virus, Foot-and-mouth disease virus FMDV]
de Los Santos 2006, Names used: Leader proteinase [Foot-and-mouth disease virus]; Lpro [Foot-and-mouth disease virus]
Cencic 2007, Names used: Lb proC; leader protease
de Los Santos 2007, Names used: Lbpro; Leader proteinase
Mayer 2008, Protein: P03305
Mayer 2008, Names used: Leader proteinase; Lpro
Zunszain 2010, Protein: FMDV
Zunszain 2010, Names used: FMDV 3Cpro; foot-and-mouth disease virus 3C protease
Wang 2010, Protein: FMDV
Wang 2010, Names used: Leader proteinase; Lpro
Nogueira Santos 2011, Protein: FMDV
Nogueira Santos 2011, Names used: Lbpro; leader protease
Piccone 2011, Protein: FMDV, two forms of the leader proteinase, Lab, starting at the first AUG, and Lb, starting at second AUG
Piccone 2011, Names used: L protein; L proteinase; Lab protein; Leader proteinase
Xu 2014, Protein: nisP (D9IXC0)
Xu 2014, Names used: nisin leader peptidase; NisP
Dhiman 2013, Protein: lepB (P9WKA1) [Mycobacterium tuberculosis, Mycobacterium tuberculosis H37Rv]
Dhiman 2013, Names used: leader peptidase B [Mycobacterium tuberculosis]; LepB [Mycobacterium tuberculosis]
Steinberger 2014a, Names used: Leader proteinase; Lpro
Steinberger 2013, Names used: Lbpro [Foot-and-mouth disease virus]; Leader proteinase [Foot-and-mouth disease virus, porcine reproductive and respiratory syndrome virus]; nsp1alpha [porcine reproductive and respiratory syndrome virus]
Steinberger 2014b, Protein: P03305
Steinberger 2014b, Names used: Lbpro (isoform); Leader proteinase; Lpro; sLbpro (during infection, isoform Lbpro removes six residues from its own C-terminus, generating sLbpro)